A compound

Properties:
* Formula: C29H48O
* Exact mass: 412.3705
* Mol weight: 412.69

Reactions:
* S-Adenosyl-L-methionine + this compound <=> S-Adenosyl-L-homocysteine + 24-Ethylidenelophenol (R05776, EC 2.1.1.143)
* 4alpha-Methylfecosterol <=> this compound (R07484, EC 5.3.3.5)
* this compound + 2 Ferrocytochrome b5 + Oxygen + 2 H+ <=> 4alpha-(Hydroxymethyl)ergosta-7,24(24(1))-dien-3beta-ol + 2 Ferricytochrome b5 + H2O (R12372, EC 1.14.18.11)
* this compound + 6 Ferrocytochrome b5 + 3 Oxygen + 6 H+ <=> 3beta-Hydroxyergosta-7,24(24(1))-dien-4alpha-carboxylate + 6 Ferricytochrome b5 + 4 H2O (R12378, EC 1.14.18.11)

Pathways:
* Steroid biosynthesis (map00100)
* Metabolic pathways (map01100)
* Biosynthesis of secondary metabolites (map01110)

Modules:
* Phytosterol biosynthesis, squalene 2,3-epoxide => campesterol/sitosterol (M00917)

Classification:
* Lipids > ST  Sterol lipids > ST01 Sterols > ST0103 Ergosterols and C24-methyl derivatives

Name of this compound: 24-Methylenelophenol
KEGG compound C11522
Also called: 24-Methylidenelophenol; 4alpha-Methyl-5alpha-ergosta-7,24-dien-3beta-ol

Cross-references:
* PubChem: 13690
* LIPIDMAPS: LMST01030100
* KNApSAcK: C00007320
* NIKKAJI: J14.185B
